Relations of Homo sapiens PRKACA in HumanCyc, through Pathway Commons
These relations were computed from reaction records, so a cited paper may support only one of the underlying steps.

PRKACA catalyses a step that follows the step catalysed by OGA [PMID 11788610].